Fluorouracil
Drosophila melanogaster, Comparative Toxicogenomics Database, MeSH D005472

Interactions in context:
- CRMP protein affects the susceptibility to Fluorouracil (PMID 16361227)
- SU(R) protein affects the susceptibility to Fluorouracil (PMID 16361227)
